Role of myosin II in C
Myosins, an Underestimated Player in the Infectious Cycle of Pathogenic Bacteria. Margaux Pillon, et al. Int J Mol Sci. 2021 Jan;22(2):615. PMC7826972, F6

Role of myosin II in C. trachomatis cellular exit by extrusion. After internalization, C. trachomatis efficiently replicates inside a specialized vacuole called inclusion. On the inclusion membrane, Chlamydia effector CT228 is found to colocalize with MYPT1 that is recruited early during infection. The localization and activation status of MYPT1 regulates the cell exit strategy of the bacteria. MYPT1 activated state (non-phosphorylated) is associated with Chlamydia exit through lysis. Extrusion pathway is associated with relocalization of MYPT1 in Src kinase-rich regions on the inclusion membrane in which MYPT1 could progressively be phosphorylated on both inhibitory sites, T696 and T853 by Src kinase and therefore inactivated. This may lead to the MLC2 release from its interaction with MYPT1 and its subsequent availability to be phosphorylated and activated by MLCK, triggering the recruitment of myosin II on Src kinase-rich regions. Myosin II is then used as a tether to walk along the actin to the plasma membrane and create an extrusion.
